Relations between molecules in a Homo sapiens pathway from PANTHER.
The pairs below are inferred automatically from reactions and complexes. Any citations are for those, not for the pair itself.

- ornithine is consumed under control of AZIN1, AZIN2; ODC1 [PMID 2317811].
- Each of 2-oxoglutarate(2-), putrescine is used to produce 4-aminobutanal, glutamate(2-).
- 4-aminobutanal is used to produce gamma-aminobutyrate.
- ornithine is used to produce putrescine.
- Each of AZIN1, AZIN2, ODC1 controls production of putrescine.
- 2-oxoglutarate(2-) reacts with putrescine.

Genes (3): AZIN1, AZIN2, ODC1
Small molecules (6): 2-oxoglutarate(2-); 4-aminobutanal; gamma-aminobutyrate; glutamate(2-); ornithine; putrescine

Pathway: Ornithine degradation